MNXR145850: 2-Oxoadipate:lipoamde 2-oxidoreductase(decarboxylating and acceptor-succinylating)

Reaction: (R)-lipoamide + 2-oxoadipate = CO2 + S-Glutaryldihydrolipoamide-E
Not balanced or not checked.
Compounds:
- (R)-lipoamide (MNXM1024; chebi:83094), C8H15NOS2, charge 0, SMILES NC(=O)CCCC[C@@H]1CCSS1
- 2-oxoadipate (MNXM263; chebi:57499), C6H6O5, charge -2, SMILES O=C([O-])CCCC(=O)C(=O)[O-]
- CO2 (MNXM13; chebi:16526), CO2, charge 0, SMILES O=C=O
- S-Glutaryldihydrolipoamide-E (MNXM740466; seedM:cpd16497), C13H21NO4S2*, charge -1, SMILES [*]NC(=O)CCCCC(S)CCSC(=O)CCCC(=O)[O-]
EC numbers: 1.2.4.2 (oxoglutarate dehydrogenase (succinyl-transferring))

The same reaction in each source database:
- ModelSEED rxn11955 (2-Oxoadipate:lipoamde 2-oxidoreductase(decarboxylating and acceptor-succinylating); 2-oxoglutarate dehydrogenase E1 component, putative / oxoglutarate decarboxylase, putative / alpha-ketoglutaric dehydrogenase, putative; R01940): Lipoamide + 2-Oxoadipate = CO2 + S-Glutaryldihydrolipoamide-E
- ModelSEED rxn31227 (2-oxoglutarate dehydrogenase E1 component, putative / oxoglutarate decarboxylase, putative / alpha-ketoglutaric dehydrogenase, putative; 2-Oxoadipate:lipoamde 2-oxidoreductase(decarboxylating and acceptor-succinylating); R_R01940_c): Lipoamide + 2-Oxoadipate = CO2 + S-Glutaryldihydrolipoamide-E
